Drug: Lysine acetate (USP)
KEGG drug D02278
Also called: L-Lysine acetate (JP18); L-Lysine monoacetate

Properties:
Formula: C6H14N2O2. C2H4O2
Exact mass: 206.1267
Mol weight: 206.2395

Efficacy:
Supplement (lysine)

Classification:
Drugs listed in the Japanese Pharmacopoeia > Chemicals

Cross-references:
CAS: 57282-49-2
PubChem: 7849337
LigandBox: D02278
NIKKAJI: J350.074H
